PDE4D (phosphodiesterase 4D, cAMP-specific)
Signalling relations curated in SPIKE. Organism: Homo sapiens.

Interacts with: ARRB2 (IP) [PMID 16189514]; AKAP12 (IP) [PMID 16642035]; ARRB1 (IP) [PMID 16189514]; RACK1 (IP) [PMID 16189514]; PDE4DIP (IP) [PMID 16713569]